D-arabinitol degradation I

Organisms with evidence: Klebsiella aerogenes, Escherichia coli C, Pseudomonas fluorescens, Escherichia coli str. K-12 substr. MG1655, Bos taurus, Aspergillus niger
Source: MetaCyc

Reaction steps:
1. D-arabinitol + NAD+ <=> D-xylulose + NADH + H+ (EC 1.1.1.11; D-ARABINITOL-4-DEHYDROGENASE-RXN)
   enzyme: D-arabitol dehydrogenase, gene not recorded
   enzyme: D-arabitol 4-dehydrogenase, gene not recorded
   enzyme: D-arabinitol 4-dehydrogenase [Enterobacter aerogenes], encoded by dalD
   enzyme: D-arabinitol 4-dehydrogenase [Escherichia coli], encoded by atlA
   enzyme: D-arabinitol 4-dehydrogenase [Pseudomonas fluorescens], encoded by mtlD
2. D-xylulose + ATP => H+ + D-xylulose 5-phosphate + ADP (EC 2.7.1.17; XYLULOKIN-RXN)
   enzyme: xyulokinase, gene not recorded
   enzyme: xylulokinase [Escherichia coli], encoded by xylB (b3564); cofactors: Mg2+; inhibited by adenylyl-imidodiphosphate (competitive), 5-fluoro-xylulose (competitive); located in cytosol
   enzyme: xylulose kinase, gene not recorded
   enzyme: D-xyulokinase, gene not recorded
   enzyme: D-xylulokinase, gene not recorded
   enzyme: D-xylulokinase [Bos taurus], encoded by XYLB (Q3SYZ6); inhibited by cyclic-AMP (competitive), AMP (competitive), ADP (competitive)
   enzyme: D-xylulose kinase [Aspergillus niger], encoded by xkiA (Q8X167); inhibited by AMP, ADP
   enzyme: D-xyulokinase [Enterobacter aerogenes], encoded by dalK
   enzyme: D-xyulokinase [Escherichia coli], encoded by atlB
   enzyme: D-xyulokinase [Pseudomonas fluorescens], encoded by mtlY

Genes (9): dalD, atlA, mtlD, xylB, XYLB, xkiA, dalK, atlB, mtlY

Identifier: DARABITOLUTIL-PWY
Synonyms: D-arabitol utilization; D-arabitol degradation
Pathway class: D-arabinitol Degradation
Part of: superpathway of pentose and pentitol degradation
Linked pathways: D-xylulose 5-phosphate -> pentose phosphate pathway (non-oxidative branch) I
Expected taxonomic range: Pseudomonadota
